PRLHR (prolactin releasing hormone receptor)
Signalling relations curated in SPIKE. Organism: Homo sapiens.

- Member of: Rhodopsin-beta (family)
- Interacts with: GRIP1 (IP) [PMID 11641419]; GRIP2 (IP) [PMID 11641419]; PICK1 [PMID 11641419]